arachidonate:oxygen 8-oxidoreductase
KEGG reaction R01594

## Equation
Arachidonate + Oxygen <=> 8(R)-HPETE

## Compounds
  Oxygen (C00007, O2)
  Arachidonate (C00219, C20H32O2)
  8(R)-HPETE (C04822, C20H32O4)

## Substrate-product pairs
  Arachidonate / 8(R)-HPETE (RC00561)

## Pathways
  Arachidonic acid metabolism (map00590)

## Enzymes
  arachidonate 8-lipoxygenase (EC 1.13.11.40)

## Orthologs
  arachidonate 8-lipoxygenase / allene oxide synthase (AOS, K26082)

## Cross-references
  RHEA: 14988
